A human signalling or metabolic network element (an asterisk marks a variant)

Definition:
PRKN* // MFN1/2

Steps:
(1) PRKN* has lost its interaction with MFN1/2 (MFN1, MFN2).

Variants:
- 5071v1 (PRKN*)  PRKN mutation

Genes:
- PRKN; parkin RBR E3 ubiquitin protein ligase (GeneID 5071)
- MFN1; mitofusin 1 (GeneID 55669)
- MFN2; mitofusin 2 (GeneID 9927)

Name of this network: Mutation-inactivated PRKN to PINK1-Parkin-mediated MFN2 degradation
KEGG network element N01054, Homo sapiens
Type: Variant

Network maps:
- Parkinson disease (nt06463)
- Pathways of neurodegeneration (nt06466)

Pathways:
- Parkinson disease (hsa05012)

Diseases:
- Parkinson disease (H00057)

References:
- Rakovic A et al. Mutations in PINK1 and Parkin impair ubiquitination of Mitofusins in human fibroblasts. PLoS One 6:e16746 (2011) doi:10.1371/journal.pone.0016746
- Devine MJ et al. Parkinson's disease and cancer: two wars, one front. Nat Rev Cancer 11:812-23 (2011) doi:10.1038/nrc3150
